# Carumonam
KEGG drug group DG00590

Class
- Antibacterial
- DG01710  beta-Lactam antibiotic
- DG01454  Monobactam
- DG01804  Oxyimino beta-lactam

Members
- D07625  Carumonam (INN)
- D01560  Carumonam sodium (JP18/USAN)

Comment
- ATC code: J01DF02
